Reaction: H(+) (MNXM1) + NADP(+) (MNXM5) + 2 ferrocyanide (MNXM729733) = 2 ferricyanide (MNXM729731) + NADPH (MNXM738702)
Mass and charge balanced.
Compounds:
- H(+) (MNXM1; mnx:PROTON), H, charge 1, SMILES [H+]
- NADP(+) (MNXM5; chebi:58349), C21H25N7O17P3, charge -3, SMILES NC(=O)C1=CC=C[N+]([C@@H]2O[C@H](COP(=O)([O-])OP(=O)([O-])OC[C@H]3O[C@@H](N4C=NC5=C4N=CN=C5N)[C@H](OP(=O)([O-])[O-])[C@@H]3O)[C@@H](O)[C@H]2O)=C1
- ferrocyanide (MNXM729733; chebi:5032), C6FeN6, charge -4, SMILES N#C[Fe-4](C#N)(C#N)(C#N)(C#N)C#N
- ferricyanide (MNXM729731; chebi:5020), C6FeN6, charge -3, SMILES N#C[Fe-3](C#N)(C#N)(C#N)(C#N)C#N
- NADPH (MNXM738702; chebi:57783), C21H26N7O17P3, charge -4, SMILES NC(=O)C1=CN([C@@H]2O[C@H](COP(=O)([O-])OP(=O)([O-])OC[C@H]3O[C@@H](N4C=NC5=C4N=CN=C5N)[C@H](OP(=O)([O-])[O-])[C@@H]3O)[C@@H](O)[C@H]2O)C=CC1

The same reaction in each source database:
- SABIO-RK: NADPH + 2 Hexacyanoferrate(III) = H+ + NADP+ + 2 Hexacyanoferrate(II)

Names: nitric-oxide synthase (NADPH); unspecific monooxygenase; ferric-chelate reductase (NADH); ferredoxin--NADP(+) reductase; cytochrome-b5 reductase
EC numbers: 1; 1.14.13.39 (nitric-oxide synthase (NADPH)); 1.14.14.1 (unspecific monooxygenase); 1.16.1.7 (ferric-chelate reductase (NADH)); 1.18.1.2 (ferredoxin--NADP(+) reductase); 1.6.2.2 (cytochrome-b5 reductase)
Source identifiers: SABIO-RK 7839
MetaNetX MNXR133512
